MNXR146500: D-Altronate:NAD+ 3-oxidoreductase

Reaction: NADH + H(+) + keto-D-tagaturonate = D-altronate + NAD(+)
Mass and charge balanced.
Compounds:
- NADH (MNXM10; chebi:57945), C21H27N7O14P2, charge -2, SMILES NC(=O)C1=CN([C@@H]2O[C@H](COP(=O)([O-])OP(=O)([O-])OC[C@H]3O[C@@H](N4C=NC5=C4N=CN=C5N)[C@H](O)[C@@H]3O)[C@@H](O)[C@H]2O)C=CC1
- H(+) (MNXM1; mnx:PROTON), H, charge 1, SMILES [H+]
- keto-D-tagaturonate (MNXM728348; chebi:17886), C6H9O7, charge -1, SMILES O=C([O-])[C@@H](O)[C@H](O)[C@H](O)C(=O)CO
- D-altronate (MNXM2011; chebi:17360), C6H11O7, charge -1, SMILES O=C([O-])[C@@H](O)[C@H](O)[C@H](O)[C@H](O)CO
- NAD(+) (MNXM8; chebi:57540), C21H26N7O14P2, charge -1, SMILES NC(=O)C1=CC=C[N+]([C@@H]2O[C@H](COP(=O)([O-])OP(=O)([O-])OC[C@H]3O[C@@H](N4C=NC5=C4N=CN=C5N)[C@H](O)[C@@H]3O)[C@@H](O)[C@H]2O)=C1
EC numbers: 1.1.1.58 (tagaturonate reductase)

The same reaction in each source database:
- MetaCyc ALTRO-OXIDOREDUCT-RXN: NAD+ + D-altronate <=> H+ + NADH + D-tagaturonate
- Rhea 17813: D-altronate + NAD(+) = keto-D-tagaturonate + NADH + H(+)
- ModelSEED rxn01857 (D-Altronate:NAD+ 3-oxidoreductase; D-altronate:NAD+ 3-oxidoreductase; D-tagaturonate reductase; R02555; TagUAR; altronate dehydrogenase; altronate oxidoreductase; altronic oxidoreductase; tagaturonate reductase): NAD + D-Altronate = NADH + H+ + D-Tagaturonate
